MNXR180794: phospholipid: diacylglycerol acyltransferase (18:1(9Z))

Reaction: 1,2-Diacyl-sn-glycerol (1-hexadecanoyl,2-(9Z)-octadecenoyl, 16:0/18:1(9Z)) + 1-Hexadecanoyl-2-(9Z-octadecenoyl)-sn-glycero-3-phosphate = Triacylglycerol (16:0/18:1(9Z)/18:1(9Z)) + 1-hexadecanoyl-sn-glycerol 3-phosphate
Not balanced or not checked.

The same reaction in each source database:
- ModelSEED rxn35035 (phospholipid: diacylglycerol acyltransferase (18:1(9Z)); R_PLDAGAT1601819Z1819Z1): 1-Hexadecanoyl-2-(9Z-octadecenoyl)-sn-glycero-3-phosphate + 1,2-Diacyl-sn-glycerol (1-hexadecanoyl,2-(9Z)-octadecenoyl, 16:0/18:1(9Z)) = 1-hexadecanoyl-sn-glycerol 3-phosphate + Triacylglycerol (16:0/18:1(9Z)/18:1(9Z))
